MNXR167022: reaction in the MetaNetX namespace

Reaction: NH4(+) + 4-methoxy-4-oxo-3-phenylbutanoate = methyl 3-cyano-2-phenylpropanoate + 2 H2O
Mass and charge balanced.
Compounds:
- NH4(+) (MNXM729302; chebi:28938), H4N, charge 1, SMILES [H][N+]([H])([H])[H]
- 4-methoxy-4-oxo-3-phenylbutanoate (MNXM97196; chebi:71190), C11H11O4, charge -1, SMILES COC(=O)C(CC(=O)[O-])C1=CC=CC=C1
- methyl 3-cyano-2-phenylpropanoate (MNXM97252; chebi:71185), C11H11NO2, charge 0, SMILES COC(=O)C(CC#N)C1=CC=CC=C1
- H2O (WATER; mnx:WATER), H2O, charge 0, SMILES [H]O[H]

The same reaction in each source database:
- Rhea 34879: methyl 3-cyano-2-phenylpropanoate + 2 H2O = 4-methoxy-4-oxo-3-phenylbutanoate + NH4(+)
